SNORD26 (Homo sapiens): relations recorded in Comparative Toxicogenomics Database

SNORD26 is affected by aflatoxin B1 [PMID 27153756]; cisplatin [PMID 27392435]; formaldehyde [PMID 28937961]; versicolorin A [PMID 32106047].